4-Hydroxybutyric Aciduria/Succinic Semialdehyde Dehydrogenase Deficiency
Source: PathBank, through Pathway Commons. Organism: Homo sapiens.
These relations were computed from reaction records, so a cited paper may support only one of the underlying steps.

Network:
ABAT catalyses a step that precedes the step catalysed by ALDH4A1 [PMID 454616, 2088925, 7721088, 10407778, 15304357, 15663181]; EARS2 [PMID 2925663, 7721088, 7851425, 8155713, 8269919, 8786138 and 4 more]; GAD1 [PMID 7851425, 10673368, 11238307]; GCLC, GCLM [PMID 7851425, 9675072, 11238307, 16608839]; GLUD1, PPAT; GOT2 [PMID 754189, 1973834, 3346220, 4052435, 6930651, 7721088 and 9 more]; GPT2 [PMID 7851425, 11238307, 11863375]; GPT [PMID 1931970, 7851425, 11238307].
ALDH4A1 catalyses a step that precedes the step catalysed by ABAT [PMID 454616, 2088925, 3944130, 7721088, 8621661, 9700195 and 4 more]; CPS1, GLS2, GLUD1; GOT2 [PMID 454616, 500817, 754189, 1973834, 2088925, 3346220 and 15 more]; GPT2 [PMID 3944130, 8621661, 11863375, 22516612]; GPT [PMID 1931970, 3944130, 8621661, 22516612].
CAD catalyses a step that precedes the step catalysed by ABAT [PMID 19472]; GAD1 [PMID 19472, 1924293, 2565865, 4684686, 8088791, 8619816 and 4 more]; GCLC, GCLM [PMID 19472, 4684686, 7826375, 8619816, 9675072, 10515893 and 3 more]; GOT2, PPAT; GPT2 [PMID 19472, 6469715, 10347152, 11863375]; GPT [PMID 19472, 1931970, 4684686, 6469715, 8619816, 9119391 and 2 more].
GAD1 catalyses a step that precedes the step catalysed by ABAT [PMID 7851425, 10673368].
Each of GCLC, GCLM catalyses a step that precedes the step catalysed by GSS [PMID 447639, 7646467, 7826375, 8896573, 9675072, 10369661 and 1 more]; NAGK.
GFPT1 catalyses a step that precedes the step catalysed by ABAT [PMID 11842094]; GAD1 [PMID 1460020, 1924293, 8088791, 10198162, 10673368, 11842094 and 4 more]; GCLC, GCLM [PMID 1460020, 7826375, 9675072, 10198162, 10515893, 10733484 and 4 more]; GNPNAT1 [PMID 1460020, 10198162, 11842094, 18675810, 21310273]; GOT2, PPAT; GPT2 [PMID 1460020, 10198162, 11842094, 11863375]; GPT [PMID 1460020, 1931970, 9119391, 10198162, 11842094, 11863375 and 1 more].
GLS2 catalyses a step that precedes the step catalysed by ABAT [PMID 17267261]; ALDH4A1; CPS1 [PMID 3214421, 6249820, 10620514, 11015561]; GLUD1 [PMID 429360, 3214421, 10620514, 11015561, 11903050, 12054821]; GOT2 [PMID 3214421, 4052435, 10620514, 11015561, 26902786, 31422819]; GPT2 [PMID 11863375, 17267261]; GPT [PMID 1931970, 17267261].
GLUD1 catalyses a step that precedes the step catalysed by ABAT, ALDH4A1, CPS1, GPT, GPT2; GOT2 [PMID 429360, 4052435, 11903050, 12054821, 26902786, 31422819].
GMPS catalyses a step that precedes the step catalysed by ABAT [PMID 8089153]; GAD1 [PMID 1924293, 7706277, 8088791, 8089153, 10673368, 14691540 and 3 more]; GCLC, GCLM [PMID 7706277, 7826375, 8089153, 9675072, 10515893, 10733484 and 3 more]; GOT2, PPAT; GPT2 [PMID 8089153, 11863375]; GPT [PMID 1931970, 7706277, 8089153, 9119391, 11863375, 23816837].
GNPNAT1 catalyses a step that precedes the step catalysed by NAGK.
GOT2 catalyses a step that precedes the step catalysed by ABAT [PMID 754189, 1973834, 3346220, 4052435, 6930651, 7721088 and 9 more]; ALDH4A1 [PMID 454616, 754189, 1973834, 2088925, 3346220, 6930651 and 3 more]; CAD, PPAT; EARS2 [PMID 754189, 9537447, 15779907, 17442055, 20191298, 21527544 and 1 more]; GAD1 [PMID 10673368, 17442055, 21998747]; GCLC, GCLM [PMID 9675072, 16608839, 17442055, 21998747]; GLUD1 [PMID 429360, 4052435, 11903050, 12054821, 26902786, 31422819]; GPT2 [PMID 4052435, 11863375, 17442055, 19360321, 21998747, 26902786 and 1 more]; GPT [PMID 1931970, 17442055, 21998747].
GPT catalyses a step that precedes the step catalysed by ABAT [PMID 1931970, 7851425, 11238307]; ALDH4A1, GLUD1, PPAT; EARS2 [PMID 1931970]; GAD1 [PMID 1924293, 1931970, 8088791, 10673368, 11863375]; GCLC, GCLM [PMID 1931970, 9675072, 11863375, 16608839]; GOT2 [PMID 1931970, 17442055, 21998747].
GPT2 catalyses a step that precedes the step catalysed by ABAT [PMID 7851425, 11238307, 11863375]; ALDH4A1, GLUD1, PPAT; EARS2 [PMID 11863375, 15779907, 19360321]; GAD1 [PMID 1924293, 8088791, 10673368, 11863375]; GCLC, GCLM [PMID 9675072, 11863375, 16608839]; GOT2 [PMID 4052435, 11863375, 17442055, 19360321, 21998747, 26902786 and 1 more].
NADSYN1 catalyses a step that precedes the step catalysed by ABAT [PMID 12547821]; GAD1 [PMID 1924293, 8088791, 10673368, 12547821, 14691540, 16759710 and 1 more]; GCLC, GCLM [PMID 7826375, 9675072, 10515893, 10733484, 12547821, 12663448 and 1 more]; GOT2, PPAT; GPT2 [PMID 11863375, 12547821]; GPT [PMID 1931970, 9119391, 11863375, 12547821].
PPAT catalyses a step that precedes the step catalysed by ABAT [PMID 8106516]; CAD, GFPT1, GMPS, GOT2, NADSYN1; GAD1 [PMID 762062, 1924293, 4348202, 4726295, 8088791, 8106516 and 7 more]; GCLC, GCLM [PMID 762062, 4348202, 4726295, 7826375, 8106516, 8380692 and 7 more]; GPT2 [PMID 8106516, 8380692, 9108165, 11863375]; GPT [PMID 762062, 1931970, 4348202, 4726295, 8106516, 8380692 and 4 more]; QARS1 [PMID 762062, 4348202, 4726295, 8188258, 8380692, 18388293].
Each of 1-pyrroline-5-carboxylic acid, NADH is consumed under control of ALDH4A1.
acetyl-CoA is consumed under control of GNPNAT1.
water is consumed under control of ALDH4A1, CPS1, GLS2, GLUD1, NADSYN1.
ATP is consumed under control of CPS1, NADSYN1, QARS1.
Each of glycine, L-gamma-glutamyl-L-cysteine is consumed under control of GSS.
5'-xanthylic acid is consumed under control of GMPS.
Each of N-acetyl-D-glucosamine 6-phosphate, ADP-D-ribose is consumed under control of NAGK.
NAD(+) is consumed under control of ALDH4A1, GLUD1.
alpha-D-glucosamine 6-phosphate is consumed under control of GNPNAT1 [PMID 18675810].
keto-D-fructose 6-phosphate is consumed under control of GFPT1.
L-glutamic acid is consumed under control of ABAT, ALDH4A1, GAD1, GCLC, GCLM, GLUD1, GOT2, GPT, GPT2, PPAT.
Each of ammonia, carbon dioxide is consumed under control of CPS1.
succinic semialdehyde is consumed under control of ABAT, ALDH5A1.
Each of glutathione, glutathione disulfide is consumed under control of GSR.
gamma-aminobutyric acid is consumed under control of ABAT.
L-alanine is consumed under control of GPT, GPT2 [PMID 11863375].
Each of L-aspartic acid, oxaloacetic acid is consumed under control of GOT2.
Each of 5-O-phosphono-alpha-D-ribofuranosyl diphosphate, 5-phospho-beta-D-ribosylamine is consumed under control of PPAT.
L-cysteine is consumed under control of GCLC, GCLM.
L-glutamine is consumed under control of CAD, GLS2, GMPS, NADSYN1, QARS1; GFPT1 [PMID 1460020, 10198162, 11842094]; PPAT [PMID 8106516, 8380692, 9108165].
deamido-NAD(+) is consumed under control of NADSYN1 [PMID 12547821].
carbonic acid is consumed under control of CAD.
2-oxoglutaric acid is consumed under control of ABAT, EARS2, GOT2, GPT, GPT2.
pyruvic acid is consumed under control of GPT, GPT2.
1-pyrroline-5-carboxylic acid is used to produce L-glutamic acid, NADH.
Each of acetyl-CoA, alpha-D-glucosamine 6-phosphate is used to produce Coenzyme A, N-acetyl-D-glucosamine 6-phosphate.
water is used to produce 2-oxoglutaric acid, ADP, L-glutamic acid, NAD(+), NADH, ammonia, carbamoyl phosphate, diphosphate(4-), phosphoric acid; adenosine 5'-monophosphate [PMID 8955160, 9676430].
ATP is used to produce ADP, L-glutamic acid, L-glutamine, NAD(+), adenosine 5'-monophosphate, carbamoyl phosphate, diphosphate(4-), phosphate(3-), phosphoric acid.
Each of glycine, L-gamma-glutamyl-L-cysteine, glutathione disulfide is used to produce glutathione.
5'-xanthylic acid is used to produce L-glutamic acid, adenosine 5'-monophosphate, guanosine 5'-monophosphate.
Each of N-acetyl-D-glucosamine 6-phosphate, ADP-D-ribose is used to produce ATP, chitin.
NAD(+) is used to produce 2-oxoglutaric acid, L-glutamic acid, NADH, ammonia.
keto-D-fructose 6-phosphate is used to produce L-glutamic acid, alpha-D-glucosamine 6-phosphate.
L-glutamic acid is used to produce 1-pyrroline-5-carboxylic acid, 2-oxoglutaric acid, 5-O-phosphono-alpha-D-ribofuranosyl diphosphate, ADP, ADP-D-ribose, L-alanine, L-aspartic acid, L-gamma-glutamyl-L-cysteine, L-glutamine, NAD(+), NADH, ammonia, gamma-aminobutyric acid, phosphate(3-), water.
ammonia is used to produce ADP, L-glutamine, carbamoyl phosphate, phosphate(3-), phosphoric acid.
succinic semialdehyde is used to produce 2-oxoglutaric acid, gamma-aminobutyric acid, succinic acid.
carbon dioxide is used to produce ADP, carbamoyl phosphate, phosphoric acid.
glutathione is used to produce glutathione disulfide.
gamma-aminobutyric acid is used to produce L-glutamic acid, succinic semialdehyde.
NADH is used to produce 1-pyrroline-5-carboxylic acid, NAD(+), water.
L-alanine is used to produce L-glutamic acid, pyruvic acid.
L-aspartic acid is used to produce L-glutamic acid, oxaloacetic acid.
5-O-phosphono-alpha-D-ribofuranosyl diphosphate is used to produce 5-phospho-beta-D-ribosylamine, L-glutamic acid.
L-cysteine is used to produce ADP-D-ribose, L-gamma-glutamyl-L-cysteine.
L-glutamine is used to produce 5-phospho-beta-D-ribosylamine, L-glutamic acid, NAD(+), alpha-D-glucosamine 6-phosphate, ammonia, carbamoyl phosphate, diphosphate(4-), guanosine 5'-monophosphate; adenosine 5'-monophosphate [PMID 911815, 1874447, 1998498, 2176490, 2564390, 2785919 and 25 more].
deamido-NAD(+) is used to produce L-glutamic acid, NAD(+), diphosphate(4-); adenosine 5'-monophosphate [PMID 11579996, 11946484].
carbonic acid is used to produce L-glutamic acid, carbamoyl phosphate.
oxaloacetic acid is used to produce 2-oxoglutaric acid, L-aspartic acid.
2-oxoglutaric acid is used to produce L-glutamic acid, adenosine 5'-monophosphate, oxaloacetic acid, pyruvic acid, succinic semialdehyde.
pyruvic acid is used to produce 2-oxoglutaric acid, L-alanine.
5-phospho-beta-D-ribosylamine is used to produce 5-O-phosphono-alpha-D-ribofuranosyl diphosphate, L-glutamine.
ABAT controls production of 2-oxoglutaric acid, L-glutamic acid, gamma-aminobutyric acid, succinic semialdehyde.
ALDH4A1 controls production of 1-pyrroline-5-carboxylic acid, L-glutamic acid, NAD(+), NADH, water.
ALDH5A1 controls production of succinic acid.
CAD controls production of L-glutamic acid, carbamoyl phosphate.
CPS1 controls production of ADP, carbamoyl phosphate, phosphoric acid.
EARS2 controls production of adenosine 5'-monophosphate.
GAD1 controls production of gamma-aminobutyric acid [PMID 9634146, 11875278, 12376704, 15368530, 15571623].
Each of GCLC, GCLM controls production of ADP-D-ribose, L-gamma-glutamyl-L-cysteine.
GFPT1 controls production of alpha-D-glucosamine 6-phosphate [PMID 1460020, 10198162, 21310273]; L-glutamic acid.
GLS2 controls production of L-glutamic acid; ammonia [PMID 17267261].
GLUD1 controls production of 2-oxoglutaric acid, NADH, ammonia.
GMPS controls production of L-glutamic acid, guanosine 5'-monophosphate; adenosine 5'-monophosphate [PMID 4073493].
GNPNAT1 controls production of Coenzyme A, N-acetyl-D-glucosamine 6-phosphate.
GOT2 controls production of 2-oxoglutaric acid, L-aspartic acid, L-glutamic acid, oxaloacetic acid.
Each of GPT, GPT2 controls production of 2-oxoglutaric acid, L-glutamic acid, pyruvic acid; L-alanine [PMID 11863375].
GSR controls production of glutathione [PMID 18638483]; glutathione disulfide.
GSS controls production of glutathione [PMID 18487201].
NADSYN1 controls production of L-glutamic acid, NAD(+), adenosine 5'-monophosphate, diphosphate(4-).
NAGK controls production of ATP, chitin.
PPAT controls production of 5-O-phosphono-alpha-D-ribofuranosyl diphosphate, 5-phospho-beta-D-ribosylamine, L-glutamic acid, L-glutamine.
QARS1 controls production of adenosine 5'-monophosphate, diphosphate(4-).
1-pyrroline-5-carboxylic acid reacts with NAD(+), water.
acetyl-CoA reacts with alpha-D-glucosamine 6-phosphate.
water reacts with ATP, L-glutamic acid, L-glutamine, NAD(+), ammonia, deamido-NAD(+); carbon dioxide [PMID 7011879, 7574487, 7672338, 10677517, 10938543, 11101628 and 10 more].
ATP reacts with L-glutamic acid, L-glutamine, ammonia, carbon dioxide, deamido-NAD(+).
glycine reacts with L-gamma-glutamyl-L-cysteine.
Each of 5'-xanthylic acid, keto-D-fructose 6-phosphate, 5-O-phosphono-alpha-D-ribofuranosyl diphosphate reacts with L-glutamine.
N-acetyl-D-glucosamine 6-phosphate reacts with ADP-D-ribose.
NAD(+) reacts with L-glutamic acid.
L-glutamic acid reacts with 5-phospho-beta-D-ribosylamine, L-cysteine, NADH, ammonia, diphosphate(4-), oxaloacetic acid, pyruvic acid, succinic semialdehyde.
ammonia reacts with carbon dioxide.
Each of gamma-aminobutyric acid, L-alanine, L-aspartic acid reacts with 2-oxoglutaric acid.
L-glutamine reacts with carbonic acid, deamido-NAD(+).
diphosphate(4-) reacts with 5-phospho-beta-D-ribosylamine.
Found in complexes with one another: GCLC, GCLM [PMID 9675072, 9841880, 14681455, 21657237].

Genes (23): ABAT, ALDH4A1, ALDH5A1, CAD, CPS1, EARS2, GAD1, GCLC, GCLM, GFPT1, GLS2, GLUD1, GMPS, GNPNAT1, GOT2, GPT, GPT2, GSR, GSS, NADSYN1, NAGK, PPAT, QARS1
Small molecules (41): 1-pyrroline-5-carboxylic acid; 2-oxoglutaric acid; 5'-xanthylic acid; 5-O-phosphono-alpha-D-ribofuranosyl diphosphate; 5-phospho-beta-D-ribosylamine; ADP; ADP-D-ribose; ATP; Coenzyme A; L-alanine; L-aspartic acid; L-cysteine; L-gamma-glutamyl-L-cysteine; L-glutamic acid; L-glutamine; N-acetyl-D-glucosamine 6-phosphate; NAD(+); NADH; acetyl-CoA; adenosine 5'-monophosphate; alpha-D-glucosamine 6-phosphate; ammonia; carbamoyl phosphate; carbon dioxide; carbonic acid; chitin; deamido-NAD(+); diphosphate(4-); gamma-aminobutyric acid; glutathione; glutathione disulfide; glycine; guanosine 5'-monophosphate; keto-D-fructose 6-phosphate; oxaloacetic acid; phosphate(3-); phosphoric acid; pyruvic acid; succinic acid; succinic semialdehyde; water